Equation: ent-copalyl diphosphate = ent-isokaurene + diphosphate
Participants:
- ent-copalyl diphosphate [5β,9α,10α-labda-8(20),13-dien-15-yl diphosphate(3−)]: CHEBI:58553; formula C20H33O7P2, charge -3; SMILES C=C1CC[C@@H]2C(C)(C)CCC[C@@]2(C)[C@@H]1CC/C(C)=C/COP(=O)([O-])OP(=O)([O-])[O-]
- ent-isokaurene: CHEBI:50783; formula C20H32, charge 0; SMILES CC1=C[C@@]23CC[C@@H]4C(C)(C)CCC[C@@]4(C)[C@@H]2CC[C@@H]1C3
- diphosphate [diphosphate(3−)]: CHEBI:33019; formula HO7P2, charge -3; SMILES O=P([O-])([O-])OP(=O)([O-])O
Reaction SMILES (left to right): [H][C@]12CCC(=C)[C@@H](CC/C(C)=C/COP(=O)([O-])OP(=O)([O-])[O-])[C@]1(C)CCCC2(C)C>>[H][C@@]12CC[C@@H]3C[C@]1(C=C3C)CC[C@]1([H])C(C)(C)CCC[C@@]21C.O=P([O-])([O-])OP(=O)([O-])O
Status: approved, chemically balanced.

Enzymes curated in Swiss-Prot (3 proteins, 3 organisms):
- Oryza sativa subsp. indica (Rice): KSL5 (A4KAG7; physiological direction left-to-right; experimental; PMID:17456599)
- Oryza sativa subsp. japonica (Rice): KSL6 (A4KAG8; physiological direction left-to-right; experimental; PMID:16861806, PMID:17456599)
- Physcomitrium patens (Spreading-leaved earth moss) (Physcomitrella patens): CPS/KS (A5A8G0; physiological direction left-to-right; experimental; PMID:26248039)

Literature: PMID:17141283, PMID:17456599

Enzyme classification: EC 4.2.3.103, ent-isokaurene synthase
Gene Ontology function: GO:0034281 ent-isokaurene synthase activity
Cross-references: MetaCyc RXN-12593; KEGG R09903
Rhea entry RHEA:25759.
